RHEA:62884: 4 semiviriditoxin + O2 = 2 (M)-viriditoxin + 2 H2O

Left side:
- 4 x semiviriditoxin: CHEBI:146008; formula C17H16O7, charge 0; SMILES COC(=O)C[C@@H]1Cc2cc3cc(OC)cc(O)c3c(O)c2C(=O)O1
- O2 [dioxygen]: CHEBI:15379; formula O2, charge 0; SMILES O=O
Right side:
- 2 x (M)-viriditoxin: CHEBI:146007; formula C34H30O14, charge 0; SMILES COC(=O)C[C@@H]1Cc2cc3c(-c4c(OC)cc(O)c5c(O)c6c(cc45)C[C@@H](CC(=O)OC)OC6=O)c(OC)cc(O)c3c(O)c2C(=O)O1
- 2 x H2O [water]: CHEBI:15377; formula H2O, charge 0; SMILES O
Reaction SMILES (left to right): COC(=O)C[C@@H]1CC2=C(C(=O)O1)\C(O)=C1\C(O)=CC(OC)=C\C1=C\2.COC(=O)C[C@@H]1CC2=C(C(=O)O1)\C(O)=C1\C(O)=CC(OC)=C\C1=C\2.COC(=O)C[C@@H]1CC2=C(C(=O)O1)\C(O)=C1\C(O)=CC(OC)=C\C1=C\2.COC(=O)C[C@@H]1CC2=C(C(=O)O1)\C(O)=C1\C(O)=CC(OC)=C\C1=C\2.O=O>>COC(=O)C[C@@H]1CC2=C(C(=O)O1)C(O)=C1C(=C2)/C(C2=C(OC)C=C(O)/C3=C(O)/C4=C(\C=C/23)C[C@@H](CC(=O)OC)OC4=O)=C(OC)\C=C/1O.COC(=O)C[C@@H]1CC2=C(C(=O)O1)C(O)=C1C(=C2)/C(C2=C(OC)C=C(O)/C3=C(O)/C4=C(\C=C/23)C[C@@H](CC(=O)OC)OC4=O)=C(OC)\C=C/1O.[H]O[H].[H]O[H]
Status: approved, chemically balanced.

Enzymes curated in Swiss-Prot (1 proteins, 1 organisms):
- Paecilomyces variotii (Byssochlamys spectabilis): VdtB, Multicopper oxidase VdtB (A0A443HK79; physiological direction left-to-right; experimental; PMID:31045362)

Literature: PMID:31045362
